Caption: Reductive glycine pathway and a selection scheme for its activity in yeast. (A) The “metabolic engine” of the reductive glycine pathway: condensation of C1-moieties into the C2 compound glycine. Substructure of tetrahydrofolate (THF) is shown in brown. Lipoic acid attached to the H-protein of the glycine cleavage/synthase system (GCS) is shown in green. (B) Gene deletions (marked in red) required for the construction of a glycine auxotroph strain, which we used to select for glycine biosynthesis from the activity of the reductive glycine pathway; pathway enzymes are shown in green.
Paper: Core Catalysis of the Reductive Glycine Pathway Demonstrated in Yeast. Jorge Gonzalez de la Cruz, et al. ACS Synth Biol. 2019 May 17;8(5):911-917. PMC6528164, Figure 1
Pathway figure: Reductive glycine pathway and a selection scheme for its activity in yeast
